A compound

Properties:
* Formula: C20H42O
* Exact mass: 298.3236
* Mol weight: 298.55

Name of this compound: 2-Octyl dodecanol
KEGG compound C20338
Also called: Octyldodecanol

Cross-references:
* CAS: 5333-42-6
* PubChem: 163312076
